Target: NKX2-1
Organism: Homo sapiens
Identifier: P43699
Protein name: Homeobox protein Nkx-2.1

Regulation collected from pathway and interaction resources:
1. FOXA1 (Hepatocyte nuclear factor 3-alpha) inhibits NKX2-1 [HINT, Wang; PMID 17220277, 18003659]
2. TDG (G/T mismatch-specific thymine DNA glycosylase) activates (majority of sources) or inhibits NKX2-1 [HPRD, SPIKE, Wang; PMID 11438542, 17129768]
3. WWTR1 (WW domain-containing transcription regulator protein 1) activates NKX2-1 [HPRD, SIGNOR; PMID 14970209, 16397409]
4. FOXA2 (Hepatocyte nuclear factor 3-beta) activates NKX2-1 [SPIKE, Wang; PMID 17220277]
5. HIPK2 (Homeodomain-interacting protein kinase 2) acts on NKX2-1 [HPRD, PhosphoPoint; PMID 11438542]
6. MAPK1 (Mitogen-activated protein kinase 1) acts on NKX2-1 [HPRD, PhosphoPoint; PMID 10733581]
7. PRKACB (cAMP-dependent protein kinase catalytic subunit beta) acts on NKX2-1 [iPTMnet; PMID 9211870]
8. SMAD3 (SMAD family member 3) inhibits NKX2-1 [SIGNOR; PMID 18003659]
9. Signalling regulators without a cited paper, each acts on NKX2-1: EIF2AK2, ERBB3 [PhosphoPoint]
10. Signalling regulators without a cited paper, each inhibits NKX2-1: FOXF1 [Wang]
11. Signalling regulators without a cited paper, each activates NKX2-1: MAPK3 [Wang]
12. SP1 (Transcription factor Sp1) induces transcription of NKX2-1 [DoRothEA-A, ExTRI, HTRI, HTRIdb, NTNU.Curated, TRRUST, DoRothEA confidence A; PMID 10684967, 15264213]
13. FOXA1 (Hepatocyte nuclear factor 3-alpha) induces transcription of NKX2-1 [TRRUST, DoRothEA confidence D; PMID 23358112]
14. FOXA2 (Hepatocyte nuclear factor 3-beta) induces transcription of NKX2-1 [ARACNe-GTEx, TRRUST, DoRothEA confidence D; PMID 23358112]
15. FOXP2 (Forkhead box protein P2) represses transcription of NKX2-1 [TRRUST, DoRothEA confidence D; PMID 18239190]
16. GRHL2 (Grainyhead-like protein 2 homolog) induces transcription of NKX2-1 [ExTRI, Pavlidis2021; PMID 22955271]
17. POU3F2 (POU domain, class 3, transcription factor 2) induces transcription of NKX2-1 [TRRUST, DoRothEA confidence D; PMID 23358112]
18. SMAD2 (SMAD family member 2) induces transcription of NKX2-1 [ExTRI, NTNU.Curated, TRRUST; PMID 23259454]
19. SMAD4 (SMAD family member 4) induces transcription of NKX2-1 [ExTRI, NTNU.Curated, RegNetwork, TRED, DoRothEA confidence D; PMID 15264213]
20. SOX2 (Transcription factor SOX-2) induces transcription of NKX2-1 [Pavlidis2021; PMID 23444355]
21. SP3 (Transcription factor Sp3) induces transcription of NKX2-1 [DoRothEA-A, HTRI, HTRIdb, TRRUST, DoRothEA confidence A; PMID 10684967]
22. hsa-miR-338 targets the mRNA of NKX2-1 [miRTarBase; PMID 32965722]
23. Binding partners, no direction known: ABL1 [DOMINO, SPIKE; PMID 17474147]; CALR [HPRD, Lit-BM-17; PMID 9988700]; CREBBP [HINT, HPRD, Lit-BM-17; PMID 11076796, 11713256, 15449938]; CRK [DOMINO, SPIKE; PMID 17474147]; FYN [DOMINO, SPIKE; PMID 17474147]; GRB2 [DOMINO, SPIKE; PMID 17474147]; NCK1 [DOMINO, SPIKE; PMID 17474147]; NCOA1 [HINT, HPRD, SPIKE; PMID 11713256, 15449938, 11076796, 17474147]; NCOA2 [HPRD, MPPI; PMID 10617585]; NCOA3 [HINT, Lit-BM-17; PMID 11076796, 15449938]; RARA [HPRD, MPPI, SPIKE; PMID 10617585, 11274148, 16713569]; SRC [DOMINO, SPIKE; PMID 17474147]

Intercellular roles and location: intracellular
SIGNOR pathways: Thyroid Hormone Metabolism
NetPath pathways: Thyroid-stimulating hormone (TSH)